dichlorfop-methyl
Homo sapiens, Comparative Toxicogenomics Database, MeSH C012891

Dichlorfop-methyl binds to protein:
- ALB (PMID 32278049)

Effects on cell and tissue processes:
- dichlorfop-methyl affects aldosterone secretion, in Adrenal Cortex, Cell Line (PMID 31524045)
- [dichlorfop-methyl affects aldosterone secretion] which results in decreased secretion of Aldosterone, in Adrenal Cortex, Cell Line (PMID 31524045)
- dichlorfop-methyl results in decreased cell population proliferation, in Spleen, Lymphocytes, Cell Line (PMID 19591892)
- dichlorfop-methyl affects corticosterone secretion, in Adrenal Cortex, Cell Line (PMID 31524045)
- [dichlorfop-methyl affects corticosterone secretion] which results in increased secretion of Hydrocortisone, in Adrenal Cortex, Cell Line (PMID 31524045)
